Candidate Homo sapiens genes, from OCR of the figure and alias matching: ETF1, EBF1, EBF2, SLC31A1

Caption: Ethylene is perceived at the endomembranes by a family of receptors (see inset) that share similarity to prokaryotic two-component histidine kinase receptors []. The receptors form higher order complexes of homodimers and heterodimers [; Gao et al., unpublished]. RAN1 is a P-Type ATPase copper transporter homolog [] in the Golgi membrane [] that provides the copper cofactor for ethylene binding. RTE1/GR is a novel protein [,] in the Golgi and ER [] that positively regulates ETR1 receptor signaling in Arabidopsis [,]. In the absence of ethylene binding, the receptors repress ethylene responses by signaling through CTR1, a Raf-like MAPKK kinase that negatively regulates responses []. When ethylene binds to the receptors, receptor signaling is inactivated, causing the CTR1 kinase domain (KD) to be inactivated, allowing downstream signaling to proceed through EIN2, which has similarity to theNramp family of metal ion transporters []. EIN2 is a positive regulator of ethylene responses, and loss of EIN2 renders the plant completely insensitive to ethylene []. EIN2 regulates a transcriptional cascade initiated by EIN3 and EIL1, two members of a small family of DNA-binding proteins []. EIN3 activates ethylene responses by binding to the EIN3-binding site (EBS) in the promoter of ERF1 []. ERF1 encodes a transcriptional activator that binds to the GCC-box in the promoters of several ethylene-responsive genes. A key regulatory step in the pathway is the degradation of EIN3 and EIL1 by the 26S proteasome-dependent pathway, mediated by an SCFEBF1/2 E3 ligase complex containing F-Box proteins EBF1 and EBF2 [–,,]. Stability of EIN3 is promoted by phosphorylation of T174 through a MAP kinase cascade consisting of MKK9 signaling to MPK3/6, whereas degradation of EIN3 is promoted by phosphorylation on T592, possibly through a separate MAP kinase cascade involving CTR1[]. Repression of EBF1 and EBF2 transcription is mediated by an exoribonuclease encoded by EIN5/XRN4 [,].Inset: Each receptor has a transmembrane (TM) N-terminal domain, which binds ethylene with a copper cofactor and localizes the receptor to the endomembranes []. Subfamily I receptors have three TM domains. Subfamily II receptors have a fourth TM domain, which might serve as a signal sequence. In the cytosol, the receptor contains a GAF domain adjacent to a coiled coil region followed by a histidine kinase (HK)-like domain. In some receptors, the HK domain is fused to a receiver domain, which appears to have a subtle role in signaling []. The GAF domain may play a role in transmitting the signal between the receptors [,; Gao et al., unpublished], as well as from the N-terminal domain to the HK and receiver. Although the HK domain is required for proper signaling, protein kinase activity does not play a major role []. Subfamily I receptors have autokinase activity on the histidine (H) []. Subfamily II receptors have degenerate HK domains and possess serine/threonine protein kinase activity []. (Subfamily I receptor ERS1 in Arabidopsis is capable of both activities [].)
Paper: Ethylene signaling: new levels of complexity and regulation. Mandy D. Kendrick, et al. Curr Opin Plant Biol. ;11(5):479-485. PMC2562597, F1
Pathway figure: Ethylene signaling: new levels of complexity and regulation
